methyl bensulfuron
Homo sapiens, Comparative Toxicogenomics Database, MeSH C071475

Methyl bensulfuron results in increased activity of protein:
- NR1I2 (PMID 22206814)
